Biotin biosynthesis in Escherichia coli (strain 55989 / EAEC)

Class: Cofactor biosynthesis

Member: 8-amino-7-oxononanoate synthase, gene bioF (EC55989_0819), UniProt B7LC58, EC 2.3.1.47
  6-carboxyhexanoyl-[ACP] + L-alanine + H(+) = (8S)-8-amino-7-oxononanoate + holo-[ACP] + CO2 [RHEA:42288]
  Cofactors: pyridoxal 5'-phosphate
  Evidence for the pathway: by sequence model
Member: Pimeloyl-[acyl-carrier protein] methyl ester esterase, gene bioH (EC55989_3820), UniProt B7L4T9, EC 3.1.1.85
  6-carboxyhexanoyl-[ACP] methyl ester + H2O = 6-carboxyhexanoyl-[ACP] + methanol + H(+) [RHEA:42700]
  Location: Cytoplasm
  Function: The physiological role of BioH is to remove the methyl group introduced by BioC when the pimeloyl moiety is complete. It allows to synthesize pimeloyl-ACP via the fatty acid synthetic pathway through the hydrolysis of the ester bonds of pimeloyl-ACP esters.
  Evidence for the pathway: by sequence model

Sub-pathway: biotin from 7,8-diaminononanoate
Step 2 of 2: Biotin synthase, gene bioB (EC55989_0818), UniProt B7LC57, EC 2.8.1.6
  (4R,5S)-dethiobiotin + (sulfur carrier)-SH + 2 reduced [2Fe-2S]-[ferredoxin] + 2 S-adenosyl-L-methionine = (sulfur carrier)-H + biotin + 2 5'-deoxyadenosine + 2 L-methionine + 2 oxidized [2Fe-2S]-[ferredoxin] [RHEA:22060]
  Cofactors: [4Fe-4S] cluster, [2Fe-2S] cluster
  Function: Catalyzes the conversion of dethiobiotin (DTB) to biotin by the insertion of a sulfur atom into dethiobiotin via a radical-based mechanism.
  Evidence for the pathway: by sequence model
